RHEA:24184: 4,5-dihydroxyphthalate decarboxylase

Enzyme classification: EC 4.1.1.55, 4,5-dihydroxyphthalate decarboxylase
Equation: 4,5-dihydroxyphthalate + H(+) = 3,4-dihydroxybenzoate + CO2
Participants:
- 4,5-dihydroxyphthalate [4,5-dihydroxyphthalate(2−)]: CHEBI:58051; formula C8H4O6, charge -2; SMILES O=C([O-])c1cc(O)c(O)cc1C(=O)[O-]
- H(+) [hydron]: CHEBI:15378; formula H, charge 1; SMILES [H+]
- 3,4-dihydroxybenzoate: CHEBI:36241; formula C7H5O4, charge -1; SMILES O=C([O-])c1ccc(O)c(O)c1
- CO2 [carbon dioxide]: CHEBI:16526; formula CO2, charge 0; SMILES O=C=O
Reaction SMILES (left to right): O=C([O-])C1=C(C(=O)[O-])C=C(O)C(O)=C1.[H+]>>O=C([O-])C1=CC(O)=C(O)C=C1.O=C=O
Status: approved, chemically balanced.
Gene Ontology function: GO:0018796 4,5-dihydroxyphthalate decarboxylase activity
Cross-references: MetaCyc 45-DIHYDROXYPHTHALATE-DECARBOXYLASE-RXN; KEGG R01635

Enzymes curated in Swiss-Prot (2 proteins, 2 organisms):
- Comamonas testosteroni (Pseudomonas testosteroni): phtD, 4,5-dihydroxyphthalate decarboxylase (Q59727)
- Pseudomonas putida (Arthrobacter siderocapsulatus): pht5, 4,5-dihydroxyphthalate decarboxylase (Q05185)

Literature: PMID:16748829
